EC 1.3.1.8: acyl-CoA dehydrogenase (NADP+) (BRENDA)
Synonyms: 2-enoyl-CoA reductase, 2-trans enoyl-CoA reductase, 2-trans-enoyl-CoA reductase, acyl coenzyme A dehydrogenase (nicotinamide adenine dinucleotide phosphate), CCR, crotonyl CoA reductase, crotonyl coenzyme A reductase, crotonyl-CoA reductase, crotonyl-coenzyme A reductase, dehydrogenase, acyl coenzyme A (nicotinamide adenine dinucleotide phosphate), enoyl coenzyme A reductase, enoyl-CoA reductase, MCAD, medium-chain acyl-CoA dehydrogenase, NADPH:enoyl-CoA oxidoreductase, NbECR, RCCR, trans-2-enoyl-CoA reductase
KEGG pathways: Fatty acid elongation
BRENDA pathways: glutamate and glutamine metabolism; lipid metabolism
MetaCyc pathways: sphingosine and sphingosine-1-phosphate metabolism; very long chain fatty acid biosynthesis II

Bernert, J.T.; Sprecher, H. An analysis of partial reactions in the overall chain elongation of saturated and unsaturated fatty acids by rat liver microsomes (1977), J. Biol. Chem., 252, 6736-6744.
Organisms: Rattus norvegicus
Protein: no information in the literature concerning reduction of cis-2-enoyl-CoA substrates, thus classification of rat enzyme according to EC 1.3.1.8 or EC 1.3.1.38 impossible
Substrates and products: 2-trans-8,11-eicosatrienoyl-CoA + NADPH -> 8,11-eicosadienoyl-CoA + NADP+ (fat-free dietary elevates the activity); 2-trans-hexadecenoyl-CoA + NADPH -> hexadecanoyl CoA + NADP+; 2-trans-octadecenoyl-CoA + NAD(P)H -> octadecanoyl-CoA + NAD(P)+ (i.e. 2-trans-oleoyl-CoA); 2-trans-octenoyl-CoA + NAD(P)H -> octanoyl-CoA + NADP+; 6,9-octadecadienoyl-CoA + NADPH -> ? (fat-free dietary elevates the activity); NADPH specific trans-enoyl-CoA reductases isolated from rat liver microsomes and mitochondria impossible to classify according to EC 1.3.1.8 or EC 1.3.1.38 because no cis-isomers of 2-enoyl-CoA have been tested as substrates
Cofactors: NADPH (inactive with NADH)
Activators (+): bovine serum albumin in assay mixture elevated the activity
Inhibitors (-): 2-trans-octadecenoyl-CoA (without bovine serum albumin substrate-induced inhibition at 0.02-0.03 mM); palmitoyl-CoA (without bovine serum albumin substrate-induced inhibition at 0.02-0.03 mM)
Localisation: microsome
Source tissue: liver
pH optimum: 8.3 (in HEPES and Bicine buffer)
Names used: 2-trans-enoyl-CoA reductase

Bernert, J.T.; Sprecher, H. The isolation of acyl-CoA derivatives as products of partial reactions in the microsomal chain elongation of fatty acids (1979), Biochim. Biophys. Acta, 573, 436-442.
Organisms: Rattus norvegicus
Protein: no information in the literature concerning reduction of cis-2-enoyl-CoA substrates, thus classification of rat enzyme according to EC 1.3.1.8 or EC 1.3.1.38 impossible
Substrates and products: NADPH specific trans-enoyl-CoA reductases isolated from rat liver microsomes and mitochondria impossible to classify according to EC 1.3.1.8 or EC 1.3.1.38 because no cis-isomers of 2-enoyl-CoA have been tested as substrates
Cofactors: NADPH (inactive with NADH)
Localisation: microsome
Source tissue: liver
Names used: 2-trans enoyl-CoA reductase

Prasad, M.R.; Chiang, C.F.; Cook, L.; Cinti, D.L. Solubilization and purification of hepatic microsomal trans-2-enoyl-CoA reductase: evidence for the existence of a second long-chain enoyl-CoA reductase (1985), Arch. Biochem. Biophys., 237, 535-544.
Organisms: Rattus norvegicus
Protein: no information in the literature concerning reduction of cis-2-enoyl-CoA substrates, thus classification of rat enzyme according to EC 1.3.1.8 or EC 1.3.1.38 impossible
Substrates and products: 2-trans-decenoyl-CoA + NAD(P)H -> decanoyl-CoA + NADP+; 2-trans-dodecenoyl-CoA + NAD(P)H -> dodecanoyl-CoA + NAD(P)+; 2-trans-hexadecenoyl-CoA + NADPH -> hexadecanoyl CoA + NADP+; 2-trans-hexenoyl-CoA + NAD(P)H -> hexanoyl-CoA + NADP+; 2-trans-octenoyl-CoA + NAD(P)H -> octanoyl-CoA + NADP+; 2-trans-tetradecenoyl-CoA + NADPH -> tetradecanoyl-CoA + NADP+; crotonyl-CoA + NAD(P)H -> butanoyl-CoA + NADP+; NADPH specific trans-enoyl-CoA reductases isolated from rat liver microsomes and mitochondria impossible to classify according to EC 1.3.1.8 or EC 1.3.1.38 because no cis-isomers of 2-enoyl-CoA have been tested as substrates
Cofactors: NADPH (inactive with NADH)
Inhibitors (-): trans-2-hexenoyl-CoA (competitive inhibition of crotonoyl-CoA reduction, but not of 2-trans-hexadecenoyl-CoA and 2-trans-decenoyl-CoA reduction)
KM: 0.0005 mM for 2-trans-hexenoyl-CoA; 0.0011 mM for 2-trans-hexadecenoyl-CoA; 0.01 mM for NADPH; 0.02 mM for crotonyl-CoA
Specific activity: 1.54 µmol/min/mg (partially purified)
Localisation: microsome
Source tissue: liver
Purification: partial
Names used: trans-2-enoyl-CoA reductase

Nagi, M.N.; Prasad, M.R.; Cook, L.; Cinti, D. Biochemical properties of short- and long-chain rat liver microsomal trans-2-enoyl coenzyme A reductase (1983), Arch. Biochem. Biophys., 226, 50-64.
Organisms: Rattus norvegicus
Protein: separation in NADPH-specific short-chain enoyl-CoA reductase and NAD(P)H-dependent long-chain enoyl-CoA reductase; no information in the literature concerning reduction of cis-2-enoyl-CoA substrates, thus classification of rat enzyme according to EC 1.3.1.8 or EC 1.3.1.38 impossible
Substrates and products: 2-trans-hexadecenoyl-CoA + NADPH -> hexadecanoyl CoA + NADP+; 2-trans-hexenoyl-CoA + NAD(P)H -> hexanoyl-CoA + NADP+; NADPH specific trans-enoyl-CoA reductases isolated from rat liver microsomes and mitochondria impossible to classify according to EC 1.3.1.8 or EC 1.3.1.38 because no cis-isomers of 2-enoyl-CoA have been tested as substrates
Cofactors: NADPH (inactive with NADH)
Localisation: microsome
Source tissue: liver

Prasad, M.R.; Nagi, M.N.; Cook, L.; Cinti, D.L. Kinetic evidence for two separate trans-2-enoyl CoA reductases in rat hepatic microsomes: NADPH-specific short chain- and NAD(P)H-dependent long chain-reductase (1983), Biochem. Biophys. Res. Commun., 113, 659-665.
Organisms: Rattus norvegicus
Protein: separation in NADPH-specific short-chain enoyl-CoA reductase and NAD(P)H-dependent long-chain enoyl-CoA reductase; no information in the literature concerning reduction of cis-2-enoyl-CoA substrates, thus classification of rat enzyme according to EC 1.3.1.8 or EC 1.3.1.38 impossible
Substrates and products: 2-trans-hexadecenoyl-CoA + NADPH -> hexadecanoyl CoA + NADP+; 2-trans-hexenoyl-CoA + NAD(P)H -> hexanoyl-CoA + NADP+; 2-trans-octenoyl-CoA + NAD(P)H -> octanoyl-CoA + NADP+; crotonyl-CoA + NAD(P)H -> butanoyl-CoA + NADP+; NADPH specific trans-enoyl-CoA reductases isolated from rat liver microsomes and mitochondria impossible to classify according to EC 1.3.1.8 or EC 1.3.1.38 because no cis-isomers of 2-enoyl-CoA have been tested as substrates
Cofactors: NADPH (inactive with NADH)
Localisation: microsome
Source tissue: liver

Cinti, D.L.; Nagi, M.N.; Cook, L.; White, R.E. Evidence for a second microsomal trans-2-enoyl coenzyme A reductase in rat liver. NADPH-specific short chain reductase (1982), J. Biol. Chem., 257, 14333-14340.
Organisms: Rattus norvegicus
Protein: no information in the literature concerning reduction of cis-2-enoyl-CoA substrates, thus classification of rat enzyme according to EC 1.3.1.8 or EC 1.3.1.38 impossible
Substrates and products: 2-trans-hexenoyl-CoA + NAD(P)H -> hexanoyl-CoA + NADP+; crotonyl-CoA + NAD(P)H -> butanoyl-CoA + NADP+; NADPH specific trans-enoyl-CoA reductases isolated from rat liver microsomes and mitochondria impossible to classify according to EC 1.3.1.8 or EC 1.3.1.38 because no cis-isomers of 2-enoyl-CoA have been tested as substrates
Cofactors: NADPH (inactive with NADH)
Localisation: microsome
Source tissue: liver
Names used: 2-trans-enoyl-CoA reductase

Nagi, M.N.; Cook, L.; Ghesquier, D.; Cinti, D.L. Site of inhibition of rat liver microsomal fatty acid chain elongation system by dec-2-ynoyl coenzyme A. Possible mechanism of inhibition (1986), J. Biol. Chem., 261, 13598-13605.
Organisms: Rattus norvegicus
Protein: no information in the literature concerning reduction of cis-2-enoyl-CoA substrates, thus classification of rat enzyme according to EC 1.3.1.8 or EC 1.3.1.38 impossible
Substrates and products: NADPH specific trans-enoyl-CoA reductases isolated from rat liver microsomes and mitochondria impossible to classify according to EC 1.3.1.8 or EC 1.3.1.38 because no cis-isomers of 2-enoyl-CoA have been tested as substrates
Cofactors: NADPH (inactive with NADH)
Inhibitors (-): 2-decynoyl-CoA
Localisation: microsome
Source tissue: liver
Names used: trans-2-enoyl-CoA reductase

Nagi, M.N.; Cook, L.; Laguna, J.C.; Cinti, D.L. Dual action of 2-decynoyl coenzyme A: inhibitor of hepatic mitochondrial trans-2-enoyl coenzyme A reductase and peroxisomal bifunctional protein and substrate for the mitochondrial beta-oxidation system (1988), Arch. Biochem. Biophys., 267, 1-12.
Organisms: Rattus norvegicus
Protein: no information in the literature concerning reduction of cis-2-enoyl-CoA substrates, thus classification of rat enzyme according to EC 1.3.1.8 or EC 1.3.1.38 impossible
Substrates and products: 2-trans-decenoyl-CoA + NAD(P)H -> decanoyl-CoA + NADP+; NADPH specific trans-enoyl-CoA reductases isolated from rat liver microsomes and mitochondria impossible to classify according to EC 1.3.1.8 or EC 1.3.1.38 because no cis-isomers of 2-enoyl-CoA have been tested as substrates
Cofactors: NADPH (inactive with NADH)
Inhibitors (-): 2-decynoyl-CoA
Localisation: mitochondrion
Source tissue: liver

Laguna, J.C.; Nagi, M.; Cook, L.; Cinti, D.L. Action of Ebselen on rat hepatic microsomal enzyme-catalyzed fatty acid chain elongation, desaturation, and drug biotransformation (1989), Arch. Biochem. Biophys., 269, 272-283.
Organisms: Rattus norvegicus
Protein: no information in the literature concerning reduction of cis-2-enoyl-CoA substrates, thus classification of rat enzyme according to EC 1.3.1.8 or EC 1.3.1.38 impossible
Substrates and products: 2-trans-hexadecenoyl-CoA + NADPH -> hexadecanoyl CoA + NADP+; NADPH specific trans-enoyl-CoA reductases isolated from rat liver microsomes and mitochondria impossible to classify according to EC 1.3.1.8 or EC 1.3.1.38 because no cis-isomers of 2-enoyl-CoA have been tested as substrates
Cofactors: NADPH (inactive with NADH)
Inhibitors (-): ebselen (i.e. 2-phenylisoselenazol-3-one)
Source tissue: liver

Inui, H.; Miyatake, K.; Nakano, Y.; Kitaoka, S. Fatty acid synthesis in mitochondria of Euglena gracilis (1984), Eur. J. Biochem., 142, 121-126.
Organisms: Euglena gracilis
Protein: 3 different enzyme isoforms I, II and III, not exactly differentiated concerning elongation system I and II
Natural substrates and products: active as part of fatty acid synthetase by incorporation of acetyl-CoA in mitochondria and of malonyl-CoA in cytosol
Substrates and products: 2-trans-decenoyl-CoA + NAD(P)H -> decanoyl-CoA + NADP+ (mitochondrial reductase II shows high activity, cofactor NADH); 2-trans-dodecenoyl-CoA + NAD(P)H -> dodecanoyl-CoA + NAD(P)+ (mitochondrial reductases II and III, low activity, cofactor NADH for isoform II and NADH or NADPH for isoform III); 2-trans-hexenoyl-CoA + NAD(P)H -> hexanoyl-CoA + NADP+ (mitochondrial enzymes, reductase III shows highest activity, reductase I shows 45% activity of that with crotonyl-CoA, reductase II shows lower activity, cofactor NADH for isoform I and II and NADH or NADPH for isoform III); 2-trans-octadecenoyl-CoA + NAD(P)H -> octadecanoyl-CoA + NAD(P)+ (cofactor NADH, mitochondrial reductase I shows 25% activity of that with crotonyl-CoA, reductase II shows highest activity); 2-trans-octenoyl-CoA + NAD(P)H -> octanoyl-CoA + NADP+ (mitochondrial enzyme, NADH-specific reaction); crotonyl-CoA + NAD(P)H -> butanoyl-CoA + NADP+ (mitochondrial reductase I, no specification of stereoisomer, cofactor NADH); mitochondrial reductase III uses substrate with chain length of C4-C12; no cis-isomeric substrates tested, classification is not definite
Cofactors: NADH (reductases I and II); NADPH (reductase III)
Localisation: cytosol; microsome; mitochondrion (soluble fraction of mitochondria)

Kikuchi, S.; Kusaka, T. Purification of NADPH-dependent enoyl-CoA reductase involved in the malonyl-CoA dependent fatty acid elongation system of Mycobacterium smegmatis (1984), J. Biochem., 96, 841-848.
Organisms: Mycolicibacterium smegmatis
Natural substrates and products: involvement in malonyl-CoA fatty acid elongation system II
Substrates and products: 2-trans-hexadecenoyl-CoA + NADPH -> hexadecanoyl CoA + NADP+; crotonyl-CoA + NAD(P)H -> butanoyl-CoA + NADP+; very slow reduction of substrate with chain length C4, C10, C12; FMN is essential for the reaction, tightly bound to apoprotein; trans-2-eicosenoyl-CoA + NADPH -> eicosanoyl-CoA + NADP+ (product: i.e. arachidoyl-CoA)
Cofactors: FMN (1 mol per mol of protein, prosthetic group is essentiell for the reaction); NADPH (inactive with NADH)
Inhibitors (-): Isonicotinamide; monoiodoacetate; N-ethylmaleimide
KM: 0.083 mM for (2E)-eicosenoyl-CoA; 0.1 mM for 2-trans-hexadecenoyl-CoA
Specific activity: 1.25 µmol/min/mg
Subunits: ? * 32000, SDS-PAGE, monomer or dimer
Molecular weight: 30000-60000 Da (gel filtration); 32000 Da (? * 32000, SDS-PAGE, monomer or dimer)
pH optimum: 6-6.5; 7 (assay at)
Temperature optimum: 37 °C (assay at)

Strom, K.A.; Kumar, S. Activation and inhibition of crotonyl-coenzyme A reductase activity of bovine mammary fatty acid synthetase (1979), J. Biol. Chem., 254, 8159-8162.
Organisms: Bos taurus
Substrates and products: crotonyl-CoA + NAD(P)H -> butanoyl-CoA + NADP+
Cofactors: NADPH (inactive with NADH)
Activators (+): coenzyme A (free form, strong activator of the reduction)
Inhibitors (-): 2-methylcrotonyl-CoA (CoA-activated enzyme, competitive inhibition); 3-methylcrotonyl-CoA; 4-Chloro-7-nitrobenzo-2-oxa-1,3-diazole; 5,5'-dithiobis(2-nitrobenzoate); acetyl-CoA (competitive); butyryl-CoA (competitive); coenzyme A (in free form inhibits fatty acid sythesis); malonyl-CoA (non-competitive); methylmalonyl-CoA (i.e. tiglyl-CoA)
Ki: 0.0029 mM for 2-methylcrotonyl-CoA; 0.005 mM for butyryl-CoA; 0.006 mM for acetyl-CoA; 0.021 mM for malonyl-CoA
Source tissue: mammary gland
pH optimum: 8 (above pH 8.0, effect of CoA on pH-profile)
pH range: 6-8.3 (with CoA changed from sigmoidal curve to flat one)
Storage: 2-3°C, absence of dithiothreitol, half life 3 h

Strom, K.A.; Galeos, W.L.; Davidson, L.A.; Kumar, S. Enoyl coenzyme A reduction by bovine mammary fatty acid synthetase. Specificity and other characteristics (1979), J. Biol. Chem., 254, 8153-8158.
Organisms: Bos taurus
Substrates and products: 2-methyl-trans-crotonyl-CoA + NADPH -> 2-methylbutanoyl-CoA + NADP+ (2% of trans-crotonyl-CoA activity); 2-trans-dodecenoyl-CoA + NAD(P)H -> dodecanoyl-CoA + NAD(P)+ (15% of trans-crotonyl-CoA activity); 2-trans-hexadecenoyl-CoA + NADPH -> hexadecanoyl CoA + NADP+ (13% of trans-crotonyl-CoA activity); 2-trans-hexenoyl-CoA + NAD(P)H -> hexanoyl-CoA + NADP+ (30% of trans-crotonyl-CoA activity); 3-butenoyl-CoA + NADPH -> butanoyl-CoA + NADP+ (7% of trans-crotonyl-CoA activity); 3-methyl-crotonyl-CoA + NADPH -> 3-methylbutanoyl-CoA + NADP+ (17% of trans-crotonyl-CoA activity); crotonyl-CoA + NAD(P)H -> butanoyl-CoA + NADP+ (cis-crotonyl-CoA 30% of trans-crotonyl-CoA activity); no reduction of trans-crotonyl-S-pantetheine
Cofactors: NADPH (inactive with NADH)
Inhibitors (-): butyryl-CoA; NADP+
Specific activity: 1 µmol/min/mg
Source tissue: mammary gland
Stability: fatty acid synthetase with enoyl-CoA reductase activity: denaturation by mechanical agitation, exposure to air, uneven surfaces such as scratched glass, membranes for ultrafiltration
Storage: liquid N2, 30-50% loss of activity by thawing
Oxidation stability: denaturation by exposure to air
Purification: fatty acid synthetase, also exhibiting crotonyl-CoA reductase activity

Maitra, S.K.; Kumar, S. Crotonyl coenzyme A reductase activity of bovine mammary fatty acid synthetase (1974), J. Biol. Chem., 249, 111-117.
Organisms: Bos taurus
Substrates and products: acetyl-CoA + NADPH + H+ <=> ?; crotonyl-CoA + NAD(P)H -> butanoyl-CoA + NADP+
Cofactors: NADH (20fold higher concentration of NADH compared to NADPH results in 50% of NADPH activity); NADPH
Activators (+): dithiothreitol (enhancement in the range of 5-10 mM)
Inhibitors (-): dithiothreitol (above 10 mM)
KM: 0.0033 mM for trans-crotonyl-CoA; 0.0067 mM for butyryl-CoA; 0.13 mM for acetyl-CoA
Source tissue: mammary gland
pH optimum: 7.2-8.5
Temperature optimum: 37 °C
Temperature range: 30-42 °C
Purification: fatty acid synthetase, also exhibiting crotonyl-CoA reductase activity

Ishidate, K.; Mizugaki, M.; Uchiyama, M. Induction of NADPH enoyl-coA reductase in Candida grown in the presence of unsaturated fatty acids (1974), J. Biochem., 76, 1139-1142.
Organisms: Candida albicans
Natural substrates and products: 5-hydroxyundec-cis-2-enoyl-CoA + NADPH -> 5-hydroxyundecanoyl-CoA + NADP+; role in beta-oxidation of fatty acids
Substrates and products: 2-cis-octenoyl-CoA + NADPH -> octanoyl-CoA + NADP+; 2-trans-octenoyl-CoA + NAD(P)H -> octanoyl-CoA + NADP+
Cofactors: NADPH (inactive with NADH)
Specific activity: dependency on growth conditions

Ishidate, K.; Mizugaki, M.; Uchiyama, M. Separation and some characterizations of NADPH-enoyl CoA reductase(s) from Candida albicans (1974), Chem. Pharm. Bull., 22, 2685-2691.
Organisms: Candida albicans
Protein: reductase type I and II
Natural substrates and products: 5-hydroxyundec-cis-2-enoyl-CoA + NADPH -> 5-hydroxyundecanoyl-CoA + NADP+; role in beta-oxidation of fatty acids
Substrates and products: 2-cis-octenoyl-CoA + NADPH -> octanoyl-CoA + NADP+; 2-trans-octenoyl-CoA + NAD(P)H -> octanoyl-CoA + NADP+
Cofactors: NADPH (inactive with NADH)
KM: 0.0005 mM for 2-trans-octenoyl-CoA (reductase type I); 0.0011 mM for 2-cis-octenoyl-CoA (reductase type I); 0.0025 mM for 5-hydroxyundec-cis-2-enoyl-CoA (reductase type I); 0.003 mM for 5-hydroxyundec-cis-2-enoyl-CoA (reductase type II); 0.01 mM for 2-trans-octenoyl-CoA (reductase type II); 0.053 mM for 2-cis-octenoyl-CoA (reductase type II)
Molecular weight: 85000 Da (reductase type II, gel filtration); 180000 Da (reductase type I, gel filtration)
pH optimum: 6.5-8.5 (depending on substrate and type of reductase)
Thermal stability: 50 °C (reductase type I: 30 min, 50% loss of activity, reductase type II: no activity with 5 hydroxyundec-cis-2-enoyl-CoA, up to 80% activity with cis or trans-oct-2-enoyl-CoA); 60 °C (reductase type I: 3 min, 80% loss of activity)
Purification: reductase type I and II

Mizugaki, M.; Uchiyama, M. Stereospecific hydrogen transfer by NADPH-enoyl coenzyme A reductase to cis- and trans-isomers of 2-enoic acid (1973), J. Biochem., 74, 691-696.
Organisms: Rattus norvegicus
Protein: no information in the literature concerning reduction of cis-2-enoyl-CoA substrates, thus classification of rat enzyme according to EC 1.3.1.8 or EC 1.3.1.38 impossible
Natural substrates and products: role in beta-oxidation of fatty acids
Substrates and products: 2-cis-octenoyl-CoA + NADPH -> octanoyl-CoA + NADP+; 2-trans-octenoyl-CoA + NAD(P)H -> octanoyl-CoA + NADP+
Cofactors: NADPH (inactive with NADH)
Localisation: mitochondrion
Source tissue: liver

Mizugaki, M.; Uchiyama, M. Possible role of NADPH-dependent enoyl coenzyme A reductase in -oxidation of unsaturated fatty acids (1973), Biochem. Biophys. Res. Commun., 50, 48-53.
Organisms: Rattus norvegicus
Protein: no information in the literature concerning reduction of cis-2-enoyl-CoA substrates, thus classification of rat enzyme according to EC 1.3.1.8 or EC 1.3.1.38 impossible
Natural substrates and products: role in beta-oxidation of fatty acids
Substrates and products: 2-cis-octenoyl-CoA + NADPH -> octanoyl-CoA + NADP+; 2-trans-octenoyl-CoA + NAD(P)H -> octanoyl-CoA + NADP+ (trans isomer exhibits 1/3 of activity of cis isomer)
Cofactors: NADPH (inactive with NADH)
Inhibitors (-): iodoacetamide; N-ethylmaleimide; p-chloromercuribenzoate
KM: 1.2 mM for 2-cis-octenoyl-CoA
Localisation: mitochondrion
Source tissue: liver
pH optimum: 7-8.5

Podack, E.R.; Seubert, W. On the mechanism of malonyl-CoA independent fatty acid synthesis. II. Isolation, properties and subcellular location of trans-2,3-hexenoyl-CoA and trans-2,3-decenoyl-CoA reductase (1972), Biochim. Biophys. Acta, 280, 235-247.
Organisms: Rattus norvegicus
Protein: no information in the literature concerning reduction of cis-2-enoyl-CoA substrates, thus classification of rat enzyme according to EC 1.3.1.8 or EC 1.3.1.38 impossible
Natural substrates and products: involvement in malonyl-CoA fatty acid elongation system II
Substrates and products: 2-trans-decenoyl-CoA + NAD(P)H -> decanoyl-CoA + NADP+; optimal activity with chain length C10
Cofactors: NADPH (inactive with NADH)
KM: 0.016 mM for 2-trans-octenoyl-CoA; 0.045 mM for NADPH
Specific activity: 0.0143 µmol/min/mg (mitochondrial fraction)
Localisation: mitochondrion
Source tissue: liver
pH optimum: 7.7

Seubert, W.; Lamberts, I.; Kramer, R.; Ohly, B. On the mechanism of malonyl-CoA-independent fatty acid synthesis. I. The mechanism of elongation of long-chain fatty acids by acetyl-CoA (1968), Biochim. Biophys. Acta, 164, 498-517.
Organisms: Rattus norvegicus
Protein: no information in the literature concerning reduction of cis-2-enoyl-CoA substrates, thus classification of rat enzyme according to EC 1.3.1.8 or EC 1.3.1.38 impossible
Natural substrates and products: specific for alpha/beta-unsaturated CoA derivatives with chain lengths of 4-16 C atoms, neither involved in beta-oxidation of fatty acids nor de novo-synthesis of fatty acids via malonyl-CoA; involvement in malonyl-CoA fatty acid elongation system II
Substrates and products: 2-cis-octenoyl-CoA + NADPH -> octanoyl-CoA + NADP+ (substrate is not specified as cis- or trans-octenoyl-CoA); 2-trans-octenoyl-CoA + NAD(P)H -> octanoyl-CoA + NADP+ (substrate is not specified as cis- or trans-octenoyl-CoA)
Cofactors: NADPH (inactive with NADH)
Specific activity: 0.04 µmol/min/mg
Localisation: microsome
Source tissue: liver
Storage: -15°C, sucrose solution, loss of 15-20% activity overnight
Purification: partial
Names used: enoyl-CoA reductase; NADPH:enoyl-CoA oxidoreductase

Mukherjee, S.; Katiyar, S.S. Evidence for the essential histidine at the NADPH binding site of enoyl-CoA reductase domain of pigeon liver fatty acid synthetase (1997), J. Enzyme Inhib., 11, 209-216.
Organisms: Columba sp.
Cofactors: NADPH
Inhibitors (-): diethyldicarbonate

Mukherjee, S.; Katiyar, S.S. Inactivation of enoyl-CoA reductase in pigeon liver fatty acid synthetase by pyridoxal 5'-phosphate. Evidence for the presence of one lysine residue at the active site (1998), J. Enzyme Inhib., 13, 217-228.
Organisms: Columba sp.
Cofactors: NADPH
Inhibitors (-): pyridoxal 5'-phosphate (competitive with NADPH, 80% inactivation at 1 mM, reversibel)
Purification: as part of fatty acid synthase

Cvetanovic, M.; Moreno de la Garza, M.; Dommes, V.; Kunau, W.H. Purification and characterization of 2-enoyl-CoA-reductase from bovine liver (1985), Biochem. J., 227, 49-56.
Organisms: Bos taurus
Substrates and products: 2-trans,4-trans-decadienoyl-CoA + NADPH -> ? (low activity); 2-trans,4-trans-hexadienoyl-CoA + NADPH -> ? (low activity); 2-trans-decenoyl-CoA + NAD(P)H -> decanoyl-CoA + NADP+; 2-trans-dodecenoyl-CoA + NAD(P)H -> dodecanoyl-CoA + NAD(P)+; 2-trans-hexenoyl-CoA + NAD(P)H -> hexanoyl-CoA + NADP+; 2-trans-octenoyl-CoA + NAD(P)H -> octanoyl-CoA + NADP+; 2-trans-tetradecenoyl-CoA + NADPH -> tetradecanoyl-CoA + NADP+; no cis-isomeric substrates tested, classification is not definite
Cofactors: NADPH (inactive with NADH)
Inhibitors (-): N-ethylmaleimide; NADH (in presence of NADPH 0.1 mM); NADP+; NADPH (concentration above 0.1 mM); p-chloromercuribenzoate
Specific activity: 0.0117 µmol/min/mg (purified enzyme, substrate 2-trans,4-trans-hexadienoyl-CoA); 0.0219 µmol/min/mg (purified enzyme, substrate 2-trans,4-trans-decadienoyl-CoA); 0.29 µmol/min/mg (purified enzyme, substrate 2-trans-tetradecenoyl-CoA); 1.42 µmol/min/mg (purified enzyme, substrate 2-trans-decenoyl-CoA); 1.46 µmol/min/mg (purified enzyme, substrate 2-trans-octenoyl-CoA)
Localisation: mitochondrion
Source tissue: liver
Subunits: dimer (2 * 35000, SDS-PAGE, with assumed MW of about 70000)
Molecular weight: 35000 Da (2 * 35000, SDS-PAGE, with assumed MW of about 70000); 59000 Da (gel filtration); 68000 Da (sucrose density gradient centrifugation); 98000 Da (gradient, native PAGE)
Temperature optimum: 37 °C (assay at)
Names used: 2-enoyl-CoA reductase

Sargueil, F.; Knoll, A.; Salles, J.; Garbay, B.; Cassagne, C. High metabolism and subsequent elongation of 3-hydroxyeicosanoyl-CoA in very-long- chain fatty acid deficient PNS of Trembler mice (1999), Neurosci. Lett., 273, 29-32.
Organisms: Mus musculus
Protein: wild-type and neurological er mouse mutant
Natural substrates and products: trans-2-eicosenoyl-CoA + NADPH -> eicosanoyl-CoA + NADP+ (enzyme is part of acyl-CoA elongase complex responsible for fatty acid elongation); trans-2-eicosenoyl-CoA + NADPH -> eicosanoyl-CoA + NADP+ (enzyme activity is higher in neurological Trembler mouse mutant than in wild-type)
Substrates and products: trans-2-eicosenoyl-CoA + NADPH -> eicosanoyl-CoA + NADP+
Cofactors: NADPH
Specific activity: 60 days after birth enzyme activity is reduced to 0.27 nmol per min per mg of protein; 0.00065 µmol/min/mg (11 to 26 days after birth of wild-type mice); 0.00081 µmol/min/mg (mouse mutant, activity is independent on developmental stage); 0.00267 µmol/min/mg (activity peak 17 days after birth of mutant mice)
Localisation: microsome
Source tissue: peripheral nerve
Names used: trans-2-enoyl-CoA reductase

Lessire, R.; Chevalier, S.; Lucet-Levannier, K.; Lellouche, J.P.; Mioskowski, C.; Cassagne, C. Study of the 3-hydroxy-eicosanoyl-coenzyme A dehydratase and (E)-2,3 enoyl-coenzyme A reductase involved in acyl-coenzyme A elongation in etiolated leek seedlings (1999), Plant Physiol., 119, 1009-1015.
Organisms: Allium ampeloprasum
Natural substrates and products: trans-2-eicosenoyl-CoA + NADPH -> eicosanoyl-CoA + NADP+ (enzyme is part of acyl-CoA elongase complex responsible for fatty acid elongation)
Substrates and products: trans-2-eicosenoyl-CoA + NADPH -> eicosanoyl-CoA + NADP+
Cofactors: NADH (8 to 10fold less activity than with NADPH); NADPH (preferred cofactor)
Localisation: microsome
Source tissue: seedling

Li, C.; Florova, G.; Akopiants, K.; Reynolds, K.A. Crotonyl-coenzyme A reductase provides methylmalonyl-CoA precursors for monensin biosynthesis by Streptomyces cinnamonensis in an oil-based extended fermentation (2004), Microbiology, 150, 3463-3472.
Organisms: Streptomyces collinus
Protein: gene ccr, enzyme CCR
Reaction and mechanism: acyl-CoA + NADP+ = 2,3-dehydroacyl-CoA + NADPH + H+ (enzyme might also belong to EC 1.3.99.3, acyl-CoA dehydrogenase)
Natural substrates and products: crotonyl-CoA + reduced acceptor -> butyryl-CoA + oxidized acceptor (enzyme is involved in synthesizing methylmalonyl-CoA precursors for monensin biosynthesis, pathway flux, overview)
Substrates and products: crotonyl-CoA + reduced acceptor -> butyryl-CoA + oxidized acceptor
Specific activity: quantification by determination of monensin A
Source tissue: fermentation in an oil-based medium
Cloning: expression in Streptomyces cinnamonensis strains C730.1 and L1
Application: biotechnology (optimization of oil-based extended fermentation of recombinant Streptomyces cinnamonensis, expressing the enzyme from Streptomyces collinus, is used to provide methylmalonyl-CoA precursors for monensin biosynthesis, overview); synthesis (oil-based extended fermentation of recombinant Streptomyces cinnamonensis, expressing the enzyme from Streptomyces collinus, is used to provide methylmalonyl-CoA precursors for monensin biosynthesis)
Names used: CCR (ambiguous); crotonyl-coenzyme A reductase

Park, J.; Kim, T.; Kim, S.; Kim, W.T.; Pai, H. Silencing of NbECR encoding a putative enoyl-CoA reductase results in disorganized membrane structures and epidermal cell ablation in Nicotiana benthamiana (2005), FEBS Lett., 579, 4459-4464.
Organisms: Nicotiana benthamiana
Protein: TSC13 (Q3IAA0)
Natural substrates and products: the enzyme catalyzes the last step in synthesis of very long fatty acid. NbECR activity is essential for membrane biogenesis. Loss of NbECR function affects biogenesis of cellular membranes including the plasma membrane and the thylakoid membrane
Localisation: endoplasmic reticulum
Source tissue: flower (open); flower bud; leaf (young and mature); root; stem
Molecular weight: 36270 Da (calculated from sequence)
Names used: NbECR

Rennison, J.H.; McElfresh, T.A.; Okere, I.C.; Patel, H.V.; Foster, A.B.; Patel, K.K.; Stoll, M.S.; Minkler, P.E.; Fujioka, H.; Hoit, B.D.; Young, M.E.; Hoppel, C.L.; Chandler, M.P. Enhanced acyl-CoA dehydrogenase activity is associated with improved mitochondrial and contractile function in heart failure (2008), Cardiovasc. Res., 79, 331-340.
Organisms: Rattus norvegicus
Natural substrates and products: (2E)-hexadec-2-enoyl-CoA + NADPH -> palmitoyl-CoA + NADP+
Substrates and products: 2-trans-octenoyl-CoA + NADPH -> octanoyl-CoA + NADP+; crotonyl-CoA + NADPH -> butyryl-CoA + NADP+
Cofactors: NADPH
Localisation: mitochondrion
Source tissue: heart
Names used: MCAD; medium-chain acyl-CoA dehydrogenase

Erb, T.J.; Berg, I.A.; Brecht, V.; Mueller, M.; Fuchs, G.; Alber, B.E. Synthesis of C5-dicarboxylic acids from C2-units involving crotonyl-CoA carboxylase/reductase: the ethylmalonyl-CoA pathway (2007), Proc. Natl. Acad. Sci. USA, 104, 10631-10636.
Organisms: Cereibacter sphaeroides
Substrates and products: crotonyl-CoA + NADPH -> butanoyl-CoA + NADP+; no activity with acetoacetyl-CoA or (R)-3-hydroxybutyryl-CoA
Cofactors: NADPH
Cloning: expressed in Escherichia coli
Purification: DEAE-Sepharose column chromatography and Cibacron Blue column chromatography
Names used: crotonyl-CoA reductase

Sugishima, M.; Okamoto, Y.; Noguchi, M.; Kohchi, T.; Tamiaki, H.; Fukuyama, K. Crystal structures of the substrate-bound forms of red chlorophyll catabolite reductase: implications for site-specific and stereospecific reaction (2010), J. Mol. Biol., 402, 879-891.
Organisms: Arabidopsis thaliana
Natural substrates and products: primary fluorescent chlorophyll catabolite + NADP+ <=> red chlorophyll catabolite + NADPH + H+ (stereospecific reaction. RCCR catalyzes the ferredoxin-dependent and site-specific reduction of the C20/C1 double bond of red chlorophyll catabolite, RCC, the catabolic intermediate produced in chlorophyll degradation)
Substrates and products: primary fluorescent chlorophyll catabolite + NADP+ <=> red chlorophyll catabolite + NADPH + H+ (stereospecific reaction; product: red chlorophyll catabolite, RCC, binding does not drastically change the RCCR structure, binding structure and mechanism analysis, overview. Comparison of the RCC-binding pockets of wild-type RCCRDELTA49 and F218V RCCRDELTA49, overview)
Cofactors: NADP+; NADPH
Variants: F218V (a mutant protein that produces the stereoisomer of primary fluorescent chlorophyll catabolites at the C1 position, the F218V mutation changes the stereospecificity in RCCR. Construction of wild-type and F218V mutant RCCR lacking the chloroplast transit peptide, Met1 to Gln39, i.e. RCCRDELTA49)
Subunits: RCCR folds into a characteristic alpha/beta/alpha sandwich, similar to that observed in the ferredoxin-dependent bilin reductase family, structure comparisosns, overview
Crystal structure: purified recombinant red chlorophyll catabolite-bound RCCRDELTA49, and red chlorophyll catabolite-bound or substrate-free F218V RCCRDELTA49, sitting drop vapor diffusion method, 20°C, protein solution is mixed with an equal volume of reservoir solution and equilibrated against reservoir solution containing 30% w/v PEG 2000 monomethyl ether, 0.1 M ammonium acetate, 3% v/v dioxane, and 0.1 M 4-morpholineethanesulfonic acidNaOH, pH 6.5, 1 day, X-ray diffraction structure determination and analysis at 2.0-2.6 A resolution
Cloning: expression of GST-tagged wild-type and F218V mutant RCCR lacking the chloroplast transit peptide, Met1 to Gln39
Purification: recombinant GST-tagged wild-type and F218V mutant RCCR lacking the chloroplast transit peptide, Met1 to Gln39, i.e. RCCRDELTA49
Names used: RCCR